Curated chemical-gene interactions, Comparative Toxicogenomics Database (part 3 of 6)
Organism: Homo sapiens

- [THZ1 compound co-treated with the compound] results in increased cleavage of CASP3 protein (PMID 30127528)
- [EGFR gene mutant form results in increased susceptibility to the compound] which results in increased activity of CASP7 protein (PMID 26455392)
- the compound analog promotes the reaction [TNFSF10 protein results in increased cleavage of CASP8 protein] (PMID 26415225)
- the compound promotes the reaction [TNFSF10 protein results in increased cleavage of CASP8 protein] (PMID 26415225)
- [TNFSF10 protein co-treated with the compound] results in increased cleavage of CASP8 protein (PMID 26415225)
- the compound promotes the reaction [Panobinostat affects the expression of CC2D2A mRNA] (PMID 26733615)
- Panobinostat promotes the reaction [the compound affects the expression of CC2D2A mRNA] (PMID 26733615)
- CCAT1 mRNA results in increased susceptibility to the compound (PMID 26752646)
- [CCAT1 mRNA results in increased susceptibility to the compound] which results in decreased expression of MYC mRNA (PMID 26752646)
- the compound inhibits the reaction [TRIM33 mutant form results in increased expression of CCDC71L mRNA] (PMID 27432991)
- the compound inhibits the reaction [TNF protein results in increased expression of CCL2 mRNA] (PMID 23686307, 25263595)
- [mirdametinib co-treated with the compound] results in decreased expression of CCL20 mRNA (PMID 25119042)
- [the compound co-treated with Vemurafenib] results in decreased expression of CCNB1 mRNA (PMID 27169980)
- [the compound co-treated with 3-((6-(2-methoxyphenyl)pyrimidin-4-yl)amino)phenyl)methane sulfonamide] inhibits the reaction [CDK9 protein binds to CCND1 promoter] (PMID 31594641)
- [the compound co-treated with Vemurafenib] results in decreased expression of CCNE1 mRNA (PMID 27169980)
- the compound promotes the reaction [Panobinostat affects the expression of CD200 mRNA] (PMID 26733615)
- Panobinostat promotes the reaction [the compound affects the expression of CD200 mRNA] (PMID 26733615)
- [the compound co-treated with Vemurafenib] results in increased expression of CD40 protein (PMID 27169980)
- [the compound co-treated with Vemurafenib] results in increased expression of CD40LG protein (PMID 27169980)
- the compound inhibits the reaction [Lipopolysaccharides results in increased expression of CD80 protein] (PMID 25725100)
- the compound inhibits the reaction [Lipopolysaccharides results in increased expression of CD83 protein] (PMID 25725100)
- the compound inhibits the reaction [Lipopolysaccharides results in increased expression of CD86 protein] (PMID 25725100)
- [the compound co-treated with Vemurafenib] results in decreased expression of CDC25A mRNA (PMID 27169980)
- [the compound co-treated with Vemurafenib] results in decreased expression of CDC25C mRNA (PMID 27169980)
- the compound inhibits the reaction [STK11 mutant form results in increased expression of CDK4 protein] (PMID 24793789)
- the compound promotes the reaction [ponatinib results in decreased expression of CDK4 protein] (PMID 25053825)
- the compound promotes the reaction [quizartinib results in decreased expression of CDK4 protein] (PMID 25053825)
- ponatinib promotes the reaction [the compound results in decreased expression of CDK4 protein] (PMID 25053825)
- quizartinib promotes the reaction [the compound results in decreased expression of CDK4 protein] (PMID 25053825)
- [the compound co-treated with Panobinostat] results in decreased expression of CDK6 protein (PMID 24435446)
- the compound promotes the reaction [ponatinib results in decreased expression of CDK6 protein] (PMID 25053825)
- the compound promotes the reaction [quizartinib results in decreased expression of CDK6 protein] (PMID 25053825)
- ponatinib promotes the reaction [the compound results in decreased expression of CDK6 protein] (PMID 25053825)
- quizartinib promotes the reaction [the compound results in decreased expression of CDK6 protein] (PMID 25053825)
- [the compound co-treated with 3-((6-(2-methoxyphenyl)pyrimidin-4-yl)amino)phenyl)methane sulfonamide] results in decreased expression of CDK9 protein (PMID 31594641)
- the compound inhibits the reaction [CDK9 protein binds to MYC promoter] (PMID 24466310)
- the compound results in increased expression of and affects the localization of CDK9 protein (PMID 22952229)
- CDKN1A affects the susceptibility to the compound (PMID 23872705)
- [the compound co-treated with Sirolimus] results in increased expression of CDKN1A mRNA (PMID 25307878)
- [the compound co-treated with Sirolimus] results in increased expression of CDKN1A protein (PMID 25307878)
- the compound inhibits the reaction [STK11 mutant form results in decreased expression of CDKN1A protein] (PMID 24793789)
- the compound promotes the reaction [ponatinib results in increased expression of CDKN1A protein] (PMID 25053825)
- the compound promotes the reaction [quizartinib results in increased expression of CDKN1A protein] (PMID 25053825)
- MYC protein inhibits the reaction [the compound results in increased expression of CDKN1A mRNA] (PMID 21949397)
- ponatinib promotes the reaction [the compound results in increased expression of CDKN1A protein] (PMID 25053825)
- quizartinib promotes the reaction [the compound results in increased expression of CDKN1A protein] (PMID 25053825)
- RUNX2 mutant form promotes the reaction [the compound results in increased expression of CDKN1A protein] (PMID 25307878)
- RUNX2 protein inhibits the reaction [the compound results in increased expression of CDKN1A protein] (PMID 25307878)
- Sirolimus promotes the reaction [the compound results in increased expression of CDKN1A mRNA] (PMID 25307878)
- Sirolimus promotes the reaction [the compound results in increased expression of CDKN1A protein] (PMID 25307878)
- [the compound co-treated with Vemurafenib] results in increased expression of CDKN1B protein (PMID 27169980)
- CDKN1C mutant form inhibits the reaction [[the compound co-treated with Vorinostat] results in increased cleavage of PARP1 protein] (PMID 26390243)
- benzyloxycarbonylleucyl-leucyl-leucine aldehyde inhibits the reaction [the compound results in decreased expression of CFLAR protein] (PMID 26415225)
- CFLAR protein results in decreased susceptibility to [the compound co-treated with TNFSF10 protein] (PMID 26415225)
- [the compound co-treated with Vemurafenib] results in decreased expression of CHEK1 mRNA (PMID 27169980)
- the compound inhibits the reaction [TGFB1 protein results in increased expression of CO4A1 mRNA] (PMID 26644586)
- the compound inhibits the reaction [TGFB1 protein results in increased expression of COL1A1 mRNA] (PMID 26644586)
- the compound inhibits the reaction [TGFB1 protein results in increased expression of COL1A2 mRNA] (PMID 26644586)
- the compound inhibits the reaction [TGFB1 protein results in increased expression of COL5A1 mRNA] (PMID 26644586)
- [the compound co-treated with Sirolimus] affects the expression of CREBRF mRNA (PMID 25307878)
- the compound inhibits the reaction [Lipopolysaccharides results in increased expression of CSF2 mRNA] (PMID 25725100)
- the compound inhibits the reaction [Lipopolysaccharides promotes the reaction [STAT5A protein binds to CSF2RA promoter]] (PMID 25725100)
- the compound inhibits the reaction [Lipopolysaccharides promotes the reaction [STAT5B protein binds to CSF2RA promoter]] (PMID 25725100)
- the compound inhibits the reaction [Lipopolysaccharides results in increased expression of CSF2RA mRNA] (PMID 25725100)
- the compound inhibits the reaction [Lipopolysaccharides results in increased expression of CSF2RA protein] (PMID 25725100)
- [mirdametinib co-treated with the compound] results in decreased expression of CXCL1 mRNA (PMID 25119042)
- [the compound co-treated with Sirolimus] affects the expression of CXCL8 mRNA (PMID 25307878)
- the compound inhibits the reaction [6-chloro-2,3,4,9-tetrahydro-1H-carbazole-1-carboxamide promotes the reaction [lipopolysaccharide, E coli O55-B5 results in increased secretion of CXCL8 protein]] (PMID 26212199)
- the compound inhibits the reaction [[Hydrogen Peroxide co-treated with IL1B protein] promotes the reaction [RELA protein binds to CXCL8 promoter]] (PMID 24759736)
- the compound inhibits the reaction [Hydrogen Peroxide promotes the reaction [IL1B protein results in increased expression of CXCL8 mRNA]] (PMID 24759736)
- the compound inhibits the reaction [Hydrogen Peroxide promotes the reaction [IL1B protein results in increased expression of CXCL8 protein]] (PMID 24759736)
- the compound inhibits the reaction [IL1B protein results in increased expression of CXCL8 protein] (PMID 24759736)
- the compound inhibits the reaction [lipopolysaccharide, E coli O55-B5 results in increased secretion of CXCL8 protein] (PMID 26212199)
- the compound inhibits the reaction [TNF protein results in increased expression of CXCL8 mRNA] (PMID 23686307, 25263595)
- [mirdametinib co-treated with the compound] results in decreased expression of CXCL8 mRNA (PMID 25119042)
- the compound inhibits the reaction [Oxygen deficiency results in increased expression of CXCR7 mRNA] (PMID 27292261)
- [the compound co-treated with mirdametinib] results in decreased expression of CYB5R2 mRNA (PMID 25119042)
- [the compound co-treated with Sirolimus] affects the expression of DDIT3 mRNA (PMID 25307878)
- the compound inhibits the reaction [TRIM33 mutant form results in increased expression of DKK3 mRNA] (PMID 27432991)
- [mirdametinib co-treated with the compound] results in decreased expression of DNMBP mRNA (PMID 25119042)
- [mirdametinib co-treated with the compound] results in decreased expression of DOCK4 mRNA (PMID 25119042)
- [mirdametinib co-treated with the compound] results in decreased expression of DUSP4 mRNA (PMID 25119042)
- [mirdametinib co-treated with the compound] results in decreased expression of DUSP6 mRNA (PMID 25119042)
- [the compound co-treated with Vemurafenib] results in decreased expression of E2F1 mRNA (PMID 27169980)
- [mirdametinib co-treated with the compound] results in decreased expression of EFNA5 mRNA (PMID 25119042)
- [EGFR gene mutant form results in increased susceptibility to the compound] which results in decreased expression of MYC protein (PMID 26455392)
- [the compound co-treated with Vemurafenib] results in increased expression of EHF mRNA (PMID 27169980)
- [mirdametinib co-treated with the compound] results in decreased expression of EMP1 mRNA (PMID 25119042)
- the compound inhibits the reaction [EN2 protein results in increased expression of TNC protein] (PMID 37987507)
- the compound inhibits the reaction [Dihydrotestosterone results in increased expression of ERG mRNA] (PMID 24759320)
- the compound inhibits the reaction [Dihydrotestosterone results in increased expression of ERG protein] (PMID 24759320)
- the compound inhibits the reaction [ERG protein binds to MYC enhancer] (PMID 24759320)
- [mirdametinib co-treated with the compound] results in decreased expression of ESM1 mRNA (PMID 25119042)
- [Estradiol co-treated with the compound] results in decreased expression of ESR1 mRNA (PMID 25721606)
- [Estradiol co-treated with the compound] results in decreased expression of ESR1 protein (PMID 25721606)
- the compound inhibits the reaction [Estradiol promotes the reaction [ESR1 protein binds to XBP1 promoter]] (PMID 25721606)
- [mirdametinib co-treated with the compound] results in decreased expression of ETS1 mRNA (PMID 25119042)
- [mirdametinib co-treated with the compound] results in decreased expression of ETV1 mRNA (PMID 25119042)
- [mirdametinib co-treated with the compound] results in decreased expression of ETV4 mRNA (PMID 25119042)
- [mirdametinib co-treated with the compound] results in decreased expression of ETV5 mRNA (PMID 25119042)
- EWSR1 protein results in increased susceptibility to the compound (PMID 27006472)
- EZH2 mutant form promotes the reaction [the compound results in decreased expression of MYC protein] (PMID 23538750)
- [the compound co-treated with Vemurafenib] results in decreased expression of EZH2 mRNA (PMID 27169980)
- the compound inhibits the reaction [EZH2 protein binds to MIR26A1 promoter] (PMID 23538750)
- the compound inhibits the reaction [EZH2 protein binds to MIR26A2 promoter] (PMID 23538750)
- the compound promotes the reaction [Panobinostat affects the expression of FAM163A mRNA] (PMID 26733615)
- Panobinostat promotes the reaction [the compound affects the expression of FAM163A mRNA] (PMID 26733615)
- the compound inhibits the reaction [TRIM33 mutant form results in increased expression of FAM180A mRNA] (PMID 27432991)
- [the compound co-treated with Vemurafenib] results in increased expression of FASLG protein (PMID 27169980)
- the compound promotes the reaction [Panobinostat affects the expression of FAXC mRNA] (PMID 26733615)
- Panobinostat promotes the reaction [the compound affects the expression of FAXC mRNA] (PMID 26733615)
- the compound inhibits the reaction [TGFB1 protein results in increased expression of FBN1 mRNA] (PMID 26644586)
- [the compound co-treated with Sirolimus] affects the expression of FBXO32 mRNA (PMID 25307878)
- the compound promotes the reaction [Panobinostat affects the expression of FBXO8 mRNA] (PMID 26733615)
- Panobinostat promotes the reaction [the compound affects the expression of FBXO8 mRNA] (PMID 26733615)
- the compound promotes the reaction [Panobinostat affects the expression of FIGN mRNA] (PMID 26733615)
- Panobinostat promotes the reaction [the compound affects the expression of FIGN mRNA] (PMID 26733615)
- the compound inhibits the reaction [TGFB1 protein results in increased expression of FN1 mRNA] (PMID 26644586)
- the compound inhibits the reaction [POLR2A protein modified form binds to FOSL2 gene] (PMID 23086925)
- [mirdametinib co-treated with the compound] results in decreased expression of FOXG1 mRNA (PMID 25119042)
- the compound inhibits the reaction [TRIM33 mutant form results in increased expression of FOXL1 mRNA] (PMID 27432991)
- FOXM1 protein results in decreased susceptibility to the compound (PMID 26877780)
- GABRB2 promoter modified form results in increased susceptibility to the compound (PMID 26752646)
- GATA3 mutant form results in increased susceptibility to the compound (PMID 24874954)
- [the compound co-treated with Sirolimus] affects the expression of GEM mRNA (PMID 25307878)
- the compound inhibits the reaction [GLI2 protein results in increased expression of GLI1 mRNA] (PMID 24973920)
- GLI2 protein results in decreased susceptibility to the compound (PMID 25807524)
- [mirdametinib co-treated with the compound] results in decreased expression of GLRX mRNA (PMID 25119042)
- GNA11 gene mutant form results in increased susceptibility to the compound (PMID 26397223)
- GNAQ gene mutant form results in increased susceptibility to the compound (PMID 26397223)
- [GNAQ gene mutant form results in increased susceptibility to the compound] which results in decreased expression of RAD51 mRNA (PMID 26397223)
- [GNAQ gene mutant form results in increased susceptibility to the compound] which results in decreased expression of RAD51 protein (PMID 26397223)
- [GNAQ gene mutant form results in increased susceptibility to the compound] which results in decreased expression of WEE1 protein (PMID 26397223)
- [GNAQ gene mutant form results in increased susceptibility to the compound] which results in increased cleavage of PARP1 protein (PMID 26397223)
- GNAS protein results in decreased susceptibility to the compound (PMID 23430699)
- the compound affects the reaction [Estradiol promotes the reaction [NCOA3 protein binds to GREB1 promoter]] (PMID 25721606)
- the compound inhibits the reaction [Estradiol results in increased expression of GREB1 mRNA] (PMID 25721606)
- the compound promotes the reaction [Panobinostat affects the expression of GUCY1A1 mRNA] (PMID 26733615)
- Panobinostat promotes the reaction [the compound affects the expression of GUCY1A1 mRNA] (PMID 26733615)
- [mirdametinib co-treated with the compound] results in decreased expression of GYPC mRNA (PMID 25119042)
- the compound promotes the reaction [Cisplatin results in increased expression of H2AX protein] (PMID 29567272)
- the compound promotes the reaction [olaparib results in increased expression of H2AX protein] (PMID 29567272)
- olaparib promotes the reaction [the compound results in increased expression of H2AX protein] (PMID 29567272)
- [the compound co-treated with mirdametinib] results in decreased expression of HAS2 mRNA (PMID 25119042)
- [the compound co-treated with Sirolimus] affects the expression of HBP1 mRNA (PMID 25307878)
- [the compound co-treated with mirdametinib] results in decreased expression of HDAC9 mRNA (PMID 25119042)
- quizartinib inhibits the reaction [the compound results in increased expression of HEXIM1 protein] (PMID 25053825)
- the compound promotes the reaction [Tobacco Smoke Pollution analog results in increased expression of HMOX1 protein] (PMID 24733848)
- NFE2L2 mutant form inhibits the reaction [the compound results in increased expression of HMOX1 protein] (PMID 24733848)
- [the compound co-treated with mirdametinib] results in decreased expression of HSD17B2 mRNA (PMID 25119042)
- [mirdametinib co-treated with the compound] results in decreased expression of HTR7 mRNA (PMID 25119042)
- [the compound co-treated with Vemurafenib] results in increased expression of HTRA1 protein (PMID 27169980)
- the compound inhibits the reaction [TGFB1 protein results in increased expression of ICAM1 mRNA] (PMID 26644586)
- the compound inhibits the reaction [TGFB1 protein results in increased expression of ICAM2 mRNA] (PMID 26644586)
- the compound inhibits the reaction [IL15 protein results in increased expression of IFNG protein] (PMID 29301935)
- IGF1 protein inhibits the reaction [the compound results in decreased phosphorylation of IGF1R protein] (PMID 27259270)
- [the compound co-treated with Vemurafenib] results in increased expression of IGFBP1 protein (PMID 27169980)
- [the compound co-treated with Vemurafenib] results in increased expression of IGFBP2 protein (PMID 27169980)
- [the compound co-treated with mirdametinib] results in decreased expression of IGFBP3 mRNA (PMID 25119042)
- [the compound co-treated with Vemurafenib] results in increased expression of IGFBP6 protein (PMID 27169980)
- ibrutinib promotes the reaction [the compound results in decreased activity of IKBKB protein] (PMID 25049379)
- the compound promotes the reaction [ibrutinib results in decreased activity of IKBKB protein] (PMID 25049379)
- the compound results in decreased phosphorylation of and results in decreased activity of IKBKB protein (PMID 25049379)
- the compound promotes the reaction [Lipopolysaccharides results in decreased expression of IL10 mRNA] (PMID 25725100)
- the compound inhibits the reaction [Lipopolysaccharides results in increased expression of IL12B mRNA] (PMID 25725100)
- [the compound co-treated with mirdametinib] results in decreased expression of IL1B mRNA (PMID 25119042)
- the compound inhibits the reaction [[Hydrogen Peroxide co-treated with IL1B protein] promotes the reaction [RELA protein binds to IL6 promoter]] (PMID 24759736)
- the compound inhibits the reaction [Hydrogen Peroxide promotes the reaction [IL1B protein results in increased expression of IL6 mRNA]] (PMID 24759736)
- the compound inhibits the reaction [Hydrogen Peroxide promotes the reaction [IL1B protein results in increased expression of IL6 protein]] (PMID 24759736)
- the compound inhibits the reaction [IL1B protein results in increased expression of IL6 protein] (PMID 24759736)
- [mirdametinib co-treated with the compound] results in decreased expression of IL1RAPL1 mRNA (PMID 25119042)
- the compound inhibits the reaction [POLR2A protein modified form binds to IL2RA gene] (PMID 23086925)
- the compound inhibits the reaction [[IL6 protein co-treated with IL6R protein] promotes the reaction [STAT3 protein modified form results in increased expression of SOCS3 mRNA]] (PMID 24657799)
- the compound inhibits the reaction [Lipopolysaccharides results in increased expression of IL6 mRNA] (PMID 25482841)
- the compound inhibits the reaction [Lipopolysaccharides results in increased secretion of IL6 protein] (PMID 25482841)
- the compound inhibits the reaction [TGFB1 protein results in increased secretion of IL6 protein] (PMID 23759512)
- the compound inhibits the reaction [TNF protein results in increased expression of IL6 mRNA] (PMID 23686307)
- [the compound co-treated with mirdametinib] results in decreased expression of INHBA mRNA (PMID 25119042)
- [the compound co-treated with Sirolimus] affects the expression of INSIG1 mRNA (PMID 25307878)
- the compound inhibits the reaction [TGFB1 protein results in increased expression of ITGA1 mRNA] (PMID 26644586)
- [mirdametinib co-treated with the compound] results in decreased expression of ITGA2 mRNA (PMID 25119042)
- the compound inhibits the reaction [TGFB1 protein results in increased expression of ITGA4 mRNA] (PMID 26644586)
- the compound inhibits the reaction [TGFB1 protein results in increased expression of ITGA5 mRNA] (PMID 26644586)
- the compound inhibits the reaction [TGFB1 protein results in increased expression of ITGB1 mRNA] (PMID 26644586)
- the compound inhibits the reaction [TGFB1 protein results in increased expression of ITGB5 mRNA] (PMID 26644586)
- [the compound co-treated with mirdametinib] results in decreased expression of ITGBL1 mRNA (PMID 25119042)
- SOX2 protein inhibits the reaction [the compound results in increased expression of IVL protein] (PMID 24736545)
- the compound inhibits the reaction [VEGFA protein results in increased phosphorylation of KDR protein] (PMID 27044328)
- the compound promotes the reaction [Hydrogen Peroxide results in decreased expression of KEAP1 protein] (PMID 33094643)
- [the compound co-treated with mirdametinib] results in decreased expression of KIAA1549L mRNA (PMID 25119042)
- [mirdametinib co-treated with the compound] results in decreased expression of KIF24 mRNA (PMID 25119042)
- [mirdametinib co-treated with the compound] results in decreased expression of KIT mRNA (PMID 25119042)
- [the compound co-treated with Sirolimus] affects the expression of KLHL24 mRNA (PMID 25307878)
- KRAS gene mutant form results in increased susceptibility to the compound (PMID 24045185)
- [KRAS gene mutant form results in increased susceptibility to the compound] which results in decreased expression of MYC protein (PMID 24045185)
- [KRAS gene mutant form results in increased susceptibility to the compound] which results in increased cleavage of PARP1 protein (PMID 24045185)
- STK11 gene mutant form inhibits the reaction [KRAS gene mutant form results in increased susceptibility to the compound] (PMID 24045185)
- STK11 gene mutant form inhibits the reaction [[KRAS gene mutant form results in increased susceptibility to the compound] which results in increased cleavage of PARP1 protein] (PMID 24045185)
- the compound results in decreased expression of and results in decreased phosphorylation of LDHA protein (PMID 25762632)
- the compound promotes the reaction [Panobinostat affects the expression of LIN28B mRNA] (PMID 26733615)
- the compound promotes the reaction [Panobinostat results in decreased expression of LIN28B protein] (PMID 26733615)
- Panobinostat promotes the reaction [the compound affects the expression of LIN28B mRNA] (PMID 26733615)
- Panobinostat promotes the reaction [the compound results in decreased expression of LIN28B protein] (PMID 26733615)
- the compound inhibits the reaction [Oxygen deficiency results in increased expression of LOX mRNA] (PMID 27292261)
- the compound inhibits the reaction [TGFB1 protein results in increased expression of LOX mRNA] (PMID 26644586)
- the compound inhibits the reaction [TGFB1 protein results in increased expression of LOXL1 mRNA] (PMID 26644586)
- the compound inhibits the reaction [TGFB1 protein results in increased expression of LOXL2 mRNA] (PMID 26644586)
- [mirdametinib co-treated with the compound] results in decreased expression of LPL mRNA (PMID 25119042)
- [the compound co-treated with mirdametinib] results in decreased expression of LPXN mRNA (PMID 25119042)
- the compound inhibits the reaction [TRIM33 mutant form results in increased expression of LRATD2 mRNA] (PMID 27432991)
- the compound promotes the reaction [Panobinostat affects the expression of LRRN3 mRNA] (PMID 26733615)
- Panobinostat promotes the reaction [the compound affects the expression of LRRN3 mRNA] (PMID 26733615)
- the compound promotes the reaction [Panobinostat affects the expression of LRRTM1 mRNA] (PMID 26733615)
- Panobinostat promotes the reaction [the compound affects the expression of LRRTM1 mRNA] (PMID 26733615)
- the compound inhibits the reaction [POLR2A protein modified form binds to MAL gene] (PMID 23086925)
- the compound inhibits the reaction [TGFB1 protein results in increased expression of MAP3K1 mRNA] (PMID 26644586)
- the compound promotes the reaction [ponatinib results in decreased phosphorylation of MAPK1 protein] (PMID 25053825)
- the compound promotes the reaction [quizartinib results in decreased phosphorylation of MAPK1 protein] (PMID 25053825)
- [mocetinostat co-treated with the compound] results in decreased phosphorylation of MAPK1 protein (PMID 26378038)
- ponatinib promotes the reaction [the compound results in decreased phosphorylation of MAPK1 protein] (PMID 25053825)
- quizartinib promotes the reaction [the compound results in decreased phosphorylation of MAPK1 protein] (PMID 25053825)
- the compound promotes the reaction [ponatinib results in decreased phosphorylation of MAPK3 protein] (PMID 25053825)
- the compound promotes the reaction [quizartinib results in decreased phosphorylation of MAPK3 protein] (PMID 25053825)

Compound: (+)-JQ1 compound (MeSH C561695)
